CYLD: pathway-derived functional interactions
Reactome functional interaction network. Organism: Homo sapiens.

- CYLD acts on [activation] FADD.
- CYLD acts on [catalysis] NOD1, NOD2, RIGI, RIPK2.
- CYLD inhibits (-) [inhibition, same reaction] TNFAIP3.
- CYLD inhibits (-) [inhibition] MAP3K7, STAT1, TAB1, TAB2, TAB3.
- CYLD inhibits (-) and is acted on by [activation, inhibition, same complex, shared input] CLIP3.
- CYLD inhibits (-) and is acted on by [catalysis, inhibition, same complex] CHUK, IKBKB.
- CYLD is acted on by [activation, catalysis, inhibition, same complex, same reaction, shared input] TNF, TNFRSF1A.
- CYLD is acted on by [activation, catalysis, inhibition, same complex, shared input] BIRC2, BIRC3, RBCK1, RNF31, SHARPIN.
- CYLD is acted on by [activation, catalysis, inhibition, same complex] IKBKG.
- CYLD is acted on by [catalysis, inhibition, same complex, same reaction, shared input] SPATA2.
- CYLD is acted on by [expression control] NFKB1.
- CYLD is functionally linked, without direction, to [activation, catalysis, inhibition, same complex, same reaction, shared input] RIPK1, TRADD, TRAF2.
- CYLD is functionally linked, without direction, to [catalysis, inhibition, same complex, shared input] RPS27A, UBA52, UBB, UBC.
- CYLD is functionally linked, without direction, to [catalysis, inhibition, shared input] UBE2L3.
- CYLD is functionally linked, without direction, to [same complex, same reaction, shared input] MIB2, OPTN.
- CYLD is functionally linked, without direction, to [same complex, shared input] IKBKE, TBK1, UBE2D2.
- CYLD is functionally linked, without direction, to [same complex] TRAF6.
- CYLD is functionally linked, without direction, to [same reaction] RACK1.